Pathway figure: Preclinical models for interrogating drug action in human cancers using Stable Isotope Resolved Metabolomics (SIRM)
Paper: PMC4968890
